Schematic representation of the tna operon regulatory pathway in Escherichia coli
Bistable behaviour and medium-dependent post-translational regulation of the tryptophanase operon regulatory pathway in Echerichia coli. David I. Orozco-Gómez, et al. Sci Rep. 2019;9:5451. PMC6443796, F1

Schematic representation of the tna operon regulatory pathway in Escherichia coli. Rectangles represent chemical species, black incoming (outgoing) arrows represent production or intake (degradation or output), and blue lines represent regulatory interactions. Blue lines ending in arrows (hammer-heads) denote positive (negative) regulation. The regulatory pathway is as follows. tna mRNA is produced via transcription of the tna genes. tna mRNA is further translated to synthesize proteins TnaA and TnaB. Permease TnaB transports tryptophan (Trp) into the cell, while enzyme TnaA metabolises it. Furthermore, tryptophan inhibits protein Rho, which prematurely terminates transcription of the tna genes. Finally, glucose down-regulates transcription initiation via catabolite repression.

Text mining of the figure suggests these Homo sapiens genes: CLEC3B, TYRP1, RHOD
